nexn (ZFIN:ZDB-GENE-041114-92)
Organism: Danio rerio
Type: Gene Ontology causal activity model

Annotated activities:
- nexn acts causally upstream of or within cardiac muscle cell development [mutant phenotype: PMID 19881492]
Other statements:
- nexn (located in Z disc) [direct assay: PMID 19881492]